Adenosine-5'-(N-ethylcarboxamide)
Oryctolagus cuniculus, Comparative Toxicogenomics Database, MeSH D019830

Adenosine-5'-(N-ethylcarboxamide) results in decreased activity of protein:
- GNMT (PMID 15181470)
